Pathway figure: Ingenuity Pathway Analysis (IPA) of cholesterol and bile acid metabolism genes
Paper: Identification of liver CYP51 as a gene responsive to circulating cholesterol in a hamster model. Haiqiu Huang, et al. J Nutr Sci. 2016;5:e16. PMC4831128, F6
Text mining of the figure suggests these Homo sapiens genes: ABCG1, PPARG, NPC1, ABCA1, APOE, PPARA, RXRA, NR1H3
Text mining of the figure suggests these Mus musculus genes: Abcg1, Pparg, Npc1, Abca1, Apoe, Ppara, Rxra, Nr1h3

Caption: Ingenuity Pathway Analysis (IPA) of cholesterol and bile acid metabolism genes. Gene expression data were analysed using IPA core analysis and a network was generated. ABCG1, ATP-binding cassette subfamily G member 1; PPARG, PPAR-γ; NPC1, Niemann–Pick C1; ABCA1, ATP-binding cassette subfamily A member 1; LDLR, LDL receptor; APOE, apoE; NR1H2, gene for liver X receptor-β; STAT1, signal transducer and activator of transcription 1; PPARA, PPAR-α; RXRA, retinoid X receptor; SREBP1, sterol regulatory element-binding protein 1; NR1H3, for gene for liver X receptor-α.
